Galactonic acid/Galactonate metabolism in an organism that the file does not name
Subsystem of OptFlux repository model iMA871, a genome-scale metabolic model of an organism that the file does not name. It holds 4 reactions and 2 genes.

1. Galactose 1-dehydrogenase, EC 1.1.1.48
   NAD(+)_C21H27N7O14P2 + D-Galactose_C6H12O6 ⇌ NADH_C21H29N7O14P2 + D-Galactono-1,4-lactone_C6H10O6  (cytoplasm)

2. 1,4-Lactonase (gamma-Lactonase), EC 3.1.1.25
   H2O_H2O + D-Galactono-1,4-lactone_C6H10O6 ⇌ D-Galactonate_C6H12O7  (cytoplasm)
   Genes: g212961

3. Galactonate dehydratase, EC 4.2.1.6
   D-Galactonate_C6H12O7 ⇌ H2O_H2O + 2-Dehydro-3-deoxy-D-galactonate_C6H10O6  (cytoplasm)
   Genes: g50500

4. 2-Dehydro-3-deoxy-D-galactonate aldolase
   2-Dehydro-3-deoxy-D-galactonate_C6H10O6 ⇌ Pyruvate_C3H4O3 + D-Glyceraldehyde_C3H6O3  (cytoplasm)